MNXR136249: isoheptadecanoyl-Diacylglycerol kinase

Reaction: ATP + 1,2-Diisoheptadecanoyl-sn-glycerol = ADP + 1,2-diisoheptadecanoyl-sn-glycerol 3-phosphate
Not balanced or not checked.
Compounds:
- ATP (MNXM3; chebi:30616), C10H12N5O13P3, charge -4, SMILES NC1=NC=NC2=C1N=CN2[C@@H]1O[C@H](COP(=O)([O-])OP(=O)([O-])OP(=O)([O-])[O-])[C@@H](O)[C@H]1O
- 1,2-Diisoheptadecanoyl-sn-glycerol (MNXM7958; seedM:cpd15701)
- ADP (MNXM40333; chebi:456216), C10H12N5O10P2, charge -3, SMILES NC1=NC=NC2=C1N=CN2[C@@H]1O[C@H](COP(=O)([O-])OP(=O)([O-])[O-])[C@@H](O)[C@H]1O
- 1,2-diisoheptadecanoyl-sn-glycerol 3-phosphate (MNXM6580; seedM:cpd15677)
EC numbers: 2.7.1.107 (diacylglycerol kinase (ATP))

The same reaction in each source database:
- ModelSEED rxn10253 (isoheptadecanoyl-Diacylglycerol kinase): ATP + 1,2-Diisoheptadecanoyl-sn-glycerol = ADP + 1,2-diisoheptadecanoyl-sn-glycerol 3-phosphate
